MNXR106914: R01308

Reaction: NADH + 4-hydroxybenzoate + 2 H(+) + acetate = (E)-4-coumarate + NAD(+) + 2 H2O
Mass and charge balanced.
Compounds:
- NADH (MNXM10; chebi:57945), C21H27N7O14P2, charge -2, SMILES NC(=O)C1=CN([C@@H]2O[C@H](COP(=O)([O-])OP(=O)([O-])OC[C@H]3O[C@@H](N4C=NC5=C4N=CN=C5N)[C@H](O)[C@@H]3O)[C@@H](O)[C@H]2O)C=CC1
- 4-hydroxybenzoate (MNXM164; chebi:17879), C7H5O3, charge -1, SMILES O=C([O-])C1=CC=C(O)C=C1
- H(+) (MNXM1; mnx:PROTON), H, charge 1, SMILES [H+]
- acetate (MNXM26; chebi:30089), C2H3O2, charge -1, SMILES CC(=O)[O-]
- (E)-4-coumarate (MNXM1370019; chebi:12876), C9H7O3, charge -1, SMILES O=C([O-])/C=C/C1=CC=C(O)C=C1
- NAD(+) (MNXM8; chebi:57540), C21H26N7O14P2, charge -1, SMILES NC(=O)C1=CC=C[N+]([C@@H]2O[C@H](COP(=O)([O-])OP(=O)([O-])OC[C@H]3O[C@@H](N4C=NC5=C4N=CN=C5N)[C@H](O)[C@@H]3O)[C@@H](O)[C@H]2O)=C1
- H2O (WATER; mnx:WATER), H2O, charge 0, SMILES [H]O[H]

The same reaction in each source database:
- KEGG R01308: 4-Hydroxybenzoate + Acetate + NADH + H+ <=> 4-Coumarate + 2 H2O + NAD+
- ModelSEED rxn00970 (R01308): NADH + Acetate + 2 H+ + 4-Hydroxybenzoate = 2 H2O + NAD + 4-Coumarate
